Amino acid metabolism
Organism: Mus musculus. WikiPathways WP662.
Classified as: amino acid metabolic pathway

A complete overview of the metabolism of all 20 amino acids

Interactions (the order is not curated; it follows the arrows of the diagram):
1. Isoleucine <-> Ile-tRNA (catalysed by Iars (Iars1))
2. Isoleucine <-> oxo-methyl-valerate (catalysed by Bcat1; dashed line)
3. Ile-tRNA leads to proteins
4. oxo-methyl-valerate leads to Methylbutyryl-CoA (dashed line)
5. Methylbutyryl-CoA <-> Tiglyl-CoA (catalysed by Acadm; dashed line)
6. Tiglyl-CoA <-> Methyl-OH-butyryl-CoA (catalysed by Ehhadh; dashed line)
7. Methyl-OH-butyryl-CoA leads to Methylacetoacetyl-CoA (catalysed by Hadhsc; dashed line)
8. Methylacetoacetyl-CoA leads to Propionyl-CoA (catalysed by Acaa1 (Acaa1a); dashed line)
9. Methylacetoacetyl-CoA leads to Acetyl-CoA (catalysed by Hmgcl; dashed line)
10. Propionyl-CoA leads to methylmalonyl-CoA (dashed line)
11. methylmalonyl-CoA <-> Succinyl-CoA (catalysed by Mut (Mmut); dashed line)
12. Acetyl-CoA leads to [Fatty acid metabolism] (dashed line)
13. Acetyl-CoA -- Acetyl-CoA
14. valine <-> Val-tRNA (catalysed by Vars2 (Vars1))
15. valine <-> oxo-isovalerate (catalysed by Bcat1; dashed line)
16. Val-tRNA leads to proteins
17. oxo-isovalerate leads to isobutyryl-CoA (dashed line)
18. isobutyryl-CoA <-> methacrylyl-CoA (catalysed by Acadm; dashed line)
19. methacrylyl-CoA <-> OH-isobutyryl-CoA (catalysed by Ehhadh; dashed line)
20. OH-isobutyryl-CoA leads to OH-isobutyrate (catalysed by Hibch; dashed line)
21. OH-isobutyrate <-> methylmalonate semialdehyde (catalysed by Hibadh; dashed line)
22. methylmalonate semialdehyde leads to methylmalonyl-CoA (dashed line)
23. oxo-isocaproate leads to Leucine (catalysed by Bcat1)
24. oxo-isocaproate leads to Isovaleryl-CoA (dashed line)
25. Leucine <-> Leu-tRNA (catalysed by Lars2)
26. Leu-tRNA leads to proteins
27. Isovaleryl-CoA <-> Methylcrotonyl-CoA (catalysed by Acadm; dashed line)
28. Methylcrotonyl-CoA <-> OH-isovaleryl-CoA (catalysed by Ehhadh; dashed line)
29. Methylcrotonyl-CoA <-> Methylglutaconyl-CoA (catalysed by Mccc1; dashed line)
30. Methylglutaconyl-CoA <-> OH-methylglutaryl-CoA (catalysed by Auh; dashed line)
31. OH-methylglutaryl-CoA leads to B-OH-butyrate
32. OH-methylglutaryl-CoA leads to Acetyl-CoA (catalysed by Hmgcl; dashed line)
33. OH-methylglutaryl-CoA <-> Acetyl-CoA (catalysed by Hmgcs2)
34. Serine <-> Glycine
35. Serine leads to Cysteine
36. Serine leads to Pyruvate (catalysed by Sds; dashed line)
37. Cysteine <-> mercaptopyruvate (dashed line)
38. Cysteine <-> Pyruvate (dashed line)
39. mercaptopyruvate leads to Pyruvate (catalysed by Mpst; dashed line)
40. Pyruvate <-> Lactate (catalysed by Ldh1 (Ldha))
41. Pyruvate <-> Oxaloacetate (catalysed by Pcx)
42. Pyruvate leads to Acetyl-CoA (catalysed by Pdha1:Pdha1 ina:Pdhx complex; dashed line)
43. Lactate leads to [glycolysis & gluconeogenesis] (dashed line)
44. [glycolysis & gluconeogenesis] leads to Glucose (catalysed by G6Pase (G6pc2); dashed line)
45. Oxaloacetate <-> Malate (catalysed by Mdh1)
46. Oxaloacetate -- Citrate (catalysed by Acly)
47. Malate -- Oxaloacetate (catalysed by Mdh2)
48. Citrate <-> Acetyl-CoA (catalysed by Cs; dashed line)
49. Citrate -- Aconitate (catalysed by Aco2)
50. Aconitate -- isocitrate (catalysed by Aco2)
51. isocitrate -- 2-oxo-glutarate (catalysed by Idh1)
52. 2-oxo-glutarate -- Succinyl-CoA (catalysed by (Dld, Dlst, Ogdh))
53. 2-oxo-glutarate <-> Glutamate (also taking part, side not shown in the drawing: Pyruvate, Alanine; catalysed by Gpt (Gpt2))
54. Glutamate <-> 2-oxo-glutarate (also taking part, side not shown in the drawing: Aspartate, Oxaloacetate; catalysed by Glud (Glud1))
55. Glutamate leads to glutamyl-cysteine (also taking part, side not shown in the drawing: Cysteine; catalysed by Gclc (Gclm))
56. Glutamate <-> Glutamine (catalysed by Glns (Glul))
57. Glutamate leads to Glu-tRNA (catalysed by Eprs (Eprs1))
58. Glutamate leads to glutamyl-P (catalysed by Pycs (Aldh18a1))
59. Glutamate <-> Histidine (catalysed by Hal, Gftcd; dashed line)
60. glutamyl-cysteine leads to Red. Glutathione (also taking part, side not shown in the drawing: Glycine; catalysed by Gss)
61. Red. Glutathione leads to R-S-glutathione (catalysed by Gst (Gsta4))
62. Red. Glutathione <-> Ox. glutathione (catalysed by Gsr)
63. Glutamine leads to Glutamate (catalysed by Gls)
64. Glu-tRNA leads to proteins
65. glutamyl-P <-> glutamate semialdehyde (catalysed by Pycs (Aldh18a1))
66. glutamate semialdehyde <-> pyrroline carboxylate
67. pyrroline carboxylate <-> Proline (catalysed by Pycr1)
68. Proline leads to pyrroline carboxylate (catalysed by Prodh)
69. Proline leads to hydroxy-proline (catalysed by P4ha2)
70. Histidine leads to His-tRNA
71. Histidine leads to Histamine (catalysed by Hdc; dashed line)
72. His-tRNA leads to proteins
73. Histamine leads to methylhistamine (catalysed by Hnmt; dashed line)
74. Histamine leads to Imidazole acetaldehyde (catalysed by Aoc3; dashed line)
75. Homocysteine <-> Methionine (catalysed by Bhmt)
76. Homocysteine leads to Cystathionine (also taking part, side not shown in the drawing: Serine; catalysed by Cbs)
77. Methionine <-> Met-tRNA (catalysed by Mars2)
78. Met-tRNA leads to proteins
79. Cystathionine <-> Oxobutyrate (also taking part, side not shown in the drawing: Cysteine; catalysed by Cth; dashed line)
80. Maoa leads to Indoleacetaldehyde (dashed line)
81. Indoleacetaldehyde leads to Indoleacetate (catalysed by Aldh7a1; dashed line)
82. Phenylalanine leads to Phe-tRNA (catalysed by phtRNAs (Farsb))
83. Phenylalanine <-> phenylpyruvate (catalysed by Tat)
84. Phenylalanine leads to Tyrosine (catalysed by Tat)
85. Phe-tRNA leads to proteins
86. Tyrosine leads to Tyr-tRNA
87. Tyrosine leads to dopa (catalysed by Th)
88. Tyrosine leads to Thyroxine (catalysed by Tpo; dashed line)
89. Tyrosine leads to OH-phenylpyruvate (catalysed by Tat)
90. Tyr-tRNA leads to proteins
91. dopa leads to Dopamine (catalysed by Ddc)
92. dopa leads to Melanin
93. Dopamine leads to Norepinephrine (catalysed by Dbh)
94. Norepinephrine leads to Epinephrine (catalysed by Pnmt)
95. Norepinephrine leads to vanillyl mandelate
96. Epinephrine leads to vanillyl mandelate (catalysed by Maoa)
97. OH-phenylpyruvate leads to homogentisate (dashed line)
98. homogentisate leads to Pyruvate (dashed line)
99. homogentisate leads to Fumarate (catalysed by Fah; dashed line)
100. Fumarate -- Succinate (catalysed by (Sdha, Sdhd))
101. Fumarate -- Malate (catalysed by Fh1)
102. Succinate -- Succinyl-CoA (catalysed by Suclg1)
103. Tryptophan leads to Trp-tRNA (catalysed by Wars (Wars1))
104. Tryptophan leads to N-Formylkynurenine (catalysed by Tdo2; dashed line)
105. Tryptophan <-> indole-pyruvate
106. Tryptophan leads to Tryptamine (catalysed by Ddc; dashed line)
107. Tryptophan leads to 5-OH-Trp (catalysed by Tph1; dashed line)
108. Trp-tRNA leads to proteins
109. N-Formylkynurenine leads to NADP (dashed line)
110. indole-pyruvate leads to Indoleacetaldehyde (dashed line)
111. 5-OH-Trp leads to Serotonin (catalysed by Ddc; dashed line)
112. Serotonin leads to OH-indole acetaldehyde (catalysed by Maoa; dashed line)
113. OH-indole acetaldehyde leads to OH-indoleacetate (catalysed by Aldh7a1; dashed line)
114. Threonine leads to Oxobutyrate (catalysed by Sds)
115. Alanine <-> Pyruvate (catalysed by Gpt (Gpt2))
116. Alanine leads to Ala-tRNA
117. Alanine leads to [glycolysis & gluconeogenesis] (dashed line)
118. Ala-tRNA leads to proteins
119. P-enolpyruvate <-> Pyruvate (catalysed by Pkm2; dashed line)
120. P-enolpyruvate leads to [glycolysis & gluconeogenesis]
121. P-enolpyruvate <-> Oxaloacetate (catalysed by Pck1)
122. pdhp (Ppm1l) stimulates Pdha1:Pdha1 ina:Pdhx complex
123. Pdk4 inhibits Pdha1:Pdha1 ina:Pdhx complex
124. Ethanol leads to Acetyl-CoA (catalysed by (Aldh1a1, Acas2l (Acss1)), (Adh5, Adh4, Adh1, Adh7); dashed line)
125. [Fatty acid metabolism] <-> Acetyl-CoA (dashed line)
126. Arginino-succinate + Aspartate -- Citrulline (catalysed by Ass1)
127. Arginino-succinate -- Arginine + Fumarate (catalysed by Asl)
128. Citrulline -- Ornithine (also taking part, side not shown in the drawing: carbamoyl-P; catalysed by Otc)
129. Ornithine leads to glutamate semialdehyde (catalysed by Oat)
130. Ornithine leads to Putrescine (catalysed by Odc (Odc1))
131. Putrescine leads to Spermidine (catalysed by Srm)
132. Spermidine leads to Spermine (catalysed by Sms)
133. Arginine -- Arg-tRNA (catalysed by Rars (Rars1))
134. Arginine -- Ornithine + Guanidinoacetate + Urea (catalysed by (Arg1, Arg2))
135. Arg-tRNA leads to proteins
136. Aspartate <-> Oxaloacetate (catalysed by (Got2, Got1))
137. Aspartate <-> Asparagine (catalysed by Asns)
138. Aspartate leads to Carbamoyl-aspartate (also taking part, side not shown in the drawing: carbamoyl-P; catalysed by Cad)
139. Carbamoyl-aspartate <-> Dihydro-orotate (catalysed by Cad)
140. Glutamine leads to carbamoyl-P (also taking part, side not shown in the drawing: HCO3; catalysed by CPS (Cps1); dashed line)
141. Guanidinoacetate leads to Guanidinoacetate P
142. Guanidinoacetate leads to Creatine P

Genes and proteins (95): Gsr, Hdc, Cbs, Sms, Mdh1, Gsta4, Pkm, Ass1, Aoc3, Eprs1, Dld, Pck1, Glud1, Hmgcs2, Hnmt, Ddc, Acadm, Got2, Auh, Pdk4, Prodh, Dlst, Fah, Ehhadh, Hal, Iars1, Aldh1a1, Hibch, Tat, Cad, Mars2, Bhmt, Bcat1, Acaa1a, Hibadh, Gpt2, P4ha2, Pdha1, Tpo, Gclm, Adh5, Oat, Ppm1l, Adh4, Maoa, Th, Sds, Lars2, G6pc2, Wars1, Ldha, Adh1, Gls, Sdha, Farsb, Asns, Aldh7a1, Mpst, Suclg1, Hmgcl, Adh7, Pcx, Pycr1, Ogdh, Asl, Gss, Fh1, Cth, Tph1, Mmut, Arg1, Mdh2, Idh1, Pnmt, Dbh, Aco2, Glul, Rars1, Mccc1, Odc1, Ftcd, Aldh18a1, Got1, Cs, Acly, Vars1, Pdhx, Tdo2, Otc, Sdhd, Acss1, Cps1, Srm, Hadh, Arg2

Metabolites: Ethanol (HMDB0000108), Methionine (HMDB0000696), Indoleacetate (HMDB0000197), Aconitate (HMDB0000072), Oxaloacetate (HMDB0000223), Aspartate (HMDB0000191), Leucine (HMDB0000687), Urea (HMDB0000294), Fumarate (HMDB0000134), isocitrate (HMDB0000193), Citrate (HMDB0000094), methylhistamine (HMDB0000898), Dopamine (HMDB0000073), Cystathionine (HMDB0000099), Carbamoyl-aspartate (HMDB0000828), Histidine (HMDB0000177), Pyruvate (HMDB0000243), 5-OH-Trp (HMDB0000472), B-OH-butyrate (HMDB0000011), Glutamine (HMDB0000641), Glucose (HMDB0000122), Creatine P (HMDB0001511), Threonine (HMDB0000167), Glycine (HMDB0000123), Isoleucine (HMDB0000172), Arginine (HMDB0000517), Histamine (HMDB0000870), Melanin (HMDB0004068), Tyrosine (HMDB0000158), Ornithine (HMDB0000214), hydroxy-proline (HMDB0000725), mercaptopyruvate (HMDB0001368), Alanine (HMDB0000161), Asparagine (HMDB0000168), Homocysteine (HMDB0000742), Tryptamine (HMDB0000303), carbamoyl-P (HMDB0001096), Succinyl-CoA (HMDB0001022), Citrulline (HMDB0000904), Cysteine (HMDB0000574), Thyroxine (HMDB0000248), Spermidine (HMDB0001257), oxo-isocaproate (CHEBI:17865), Serine (HMDB0000187), Spermine (HMDB0001256), Tryptophan (HMDB0000929), Oxobutyrate (HMDB0000005), P-enolpyruvate (HMDB0000263), Guanidinoacetate P (HMDB0003705), Lactate (HMDB0000190), OH-indoleacetate (HMDB0000763), methylmalonyl-CoA (CHEBI:15465), Guanidinoacetate (HMDB0000128), Succinate (HMDB0000254), valine (HMDB0000883), Phenylalanine (HMDB0000159), oxo-methyl-valerate (CHEBI:35146), oxo-isovalerate (CHEBI:11851), Putrescine (HMDB0001414), methylmalonate semialdehyde (CHEBI:16256), Serotonin (HMDB0000259), Dihydro-orotate (HMDB0003349), Glutamate (HMDB0000148), Malate (HMDB0000156), Proline (HMDB0000162), Indoleacetaldehyde (HMDB0001190), HCO3 (HMDB0003538), NADP (HMDB0000217), Met-tRNA (CHEBI:16635), Arginino-succinate (HMDB0000052), N-Formylkynurenine (HMDB0001200), Arg-tRNA (CHEBI:18366), Ala-tRNA (CHEBI:17732), Trp-tRNA (CHEBI:29159), isobutyryl-CoA (CHEBI:15479), Val-tRNA (CHEBI:29164), Leu-tRNA (CHEBI:16624), Ile-tRNA (CHEBI:29160), Isovaleryl-CoA (HMDB0001113), Methylbutyryl-CoA (HMDB0001041), Acetyl-CoA (HMDB0001206), OH-methylglutaryl-CoA (HMDB0001375), methacrylyl-CoA (CHEBI:27754), OH-isobutyrate (CHEBI:19641), Tiglyl-CoA (HMDB0002054), OH-isovaleryl-CoA (HMDB0006870), Methylacetoacetyl-CoA (ChEBI 15476), OH-isobutyryl-CoA (HMDB0001052), Methylcrotonyl-CoA (HMDB0001493), Methyl-OH-butyryl-CoA (HMDB0001356), Propionyl-CoA (HMDB0001275), Methylglutaconyl-CoA (HMDB0001057), His-tRNA (CHEBI:29155), pyrroline carboxylate (HMDB0006875), Glu-tRNA (CHEBI:29157), glutamate semialdehyde (CHEBI:15757), glutamyl-P (CHEBI:21314), Imidazole acetaldehyde (HMDB0003905), 2-oxo-glutarate (CHEBI:16810), glutamyl-cysteine (CHEBI:17515), Red. Glutathione (HMDB0000125), R-S-glutathione (CHEBI:17021), Ox. glutathione (HMDB0003337), Phe-tRNA (CHEBI:29153), homogentisate (CHEBI:16169), Epinephrine (HMDB0000068), Norepinephrine (HMDB0000216),
Tyr-tRNA (CHEBI:29161)

Linked pathways: Fatty acid metabolism; glycolysis & gluconeogenesis
Diagram labels: Amino-acid metabolism; pyruvate metabolism; ketone bodies; branched chain amino-acids; TCA cycle; glutamate metabolism; urea cycle